Actions and interactions of the HSP network required for normal protein folding and refolding upon acute stress or during chronic stress
Barcoding heat shock proteins to human diseases: looking beyond the heat shock response. Vaishali Kakkar, et al. Dis Model Mech. 2014 Apr;7(4):421-434. PMC3974453, Fig. 1

Model of actions and interactions of the HSP network required for normal protein folding and refolding upon acute stress or during chronic stress. HSP families constitute a large group of chaperones that interact with non-native proteins, assisting their correct protein folding. HSPs are constitutively expressed, but their expression levels can increase under conditions of stress. They are mainly divided into groups: sHsp/HSPBs, Hsp70/HSPAs, Hsp90/HSPCs and members of the chaperonin (CCT-Hsp60) family (see main text for details). (A) During de novo protein folding and for the refolding of acute-stress-denatured unfolded proteins, the functional cooperation of different HSPs is primarily aimed at the structural stabilization of native proteins for (re)folding. However, in case of failure of protein folding, HSPs can also assist client degradation through the ubiquitin-proteasome system (UPS) or the autophagy-lysosome pathway. The central component of the chaperone network and folding catalysts is the Hsp70/HSPA family. Hsp40/DNAJs hydrolyze ATP (bound to Hsp70/HSPA) to ADP, increasing the affinity of its substrate-binding domain for unfolded proteins. Nucleotide-exchange factor (NEF) proteins remove ADP and substitute ATP, reducing Hsp70/HSPA’s substrate-binding affinity, allowing release of the folded protein. Proteins that are unable to utilize Hsp70/HSPAs for complete folding are transferred to the chaperonin or the Hsp90/HSPC system. For transfer of substrates from Hsp70/HSPA to Hsp90/HSPC, HOP is required as a co-chaperone. Under acute stress conditions, HSPB oligomers dissociate into dimers to bind unfolded substrates, thereby avoiding irreversible aggregation of client proteins. This process allows ATP-dependent chaperones to assist in the substrates refolding when normal physiological conditions are restored. (B) In the presence of chronic stress, which triggers protein misfolding, re-folding attempts might be particularly unsuccessful. Under such conditions, the HSP network can assist in protein unfolding and disaggregation, and specific targeting of the misfolded or even aggregated proteins for degradation is usually required. Members of each HSP family are shown to interact with misfolded proteins and to reverse the formation of aggregates. However, whether different HSPs functionally cooperate with each other in order to modulate mutated protein toxicity is not yet clear. Solid lines indicate confirmed actions and interactions; hashed lines refer to those that are suggested but not fully proven.
